Compound: L-Lysine 1,6-lactam
KEGG compound C02837
Also called: L-2-Aminohexano-6-lactam; L-alpha-Aminocaprolactam; (S)-2-Aminohexano-6-lactam

## Properties
Formula: C6H12N2O
Exact mass: 128.0950
Mol weight: 128.17

## Reactions
L-Lysine 1,6-lactam + H2O <=> L-Lysine (R00463, EC 3.5.2.11)
L-Lysine 1,6-lactam <=> D-2-Aminohexano-6-lactam (R04736, EC 5.1.1.15)

## Cross-references
PubChem: 5779
PDB-CCD: 8F4[PDBj]
NIKKAJI: J207.954B
